Regulator: TFC7 (part 1 of 3)
Species: Saccharomyces cerevisiae S288C
Database: Saccharomyces Genome Database
Regulator gene: YOR110W, transcription factor TFIIIC subunit TFC7

Targets (859):
- EFB1 (YAL003W), translation elongation factor 1 subunit beta: chromatin immunoprecipitation-chip, cellular response to heat
- SSA1 (YAL005C), Hsp70 family ATPase SSA1: chromatin immunoprecipitation-chip, cellular response to heat
- DEP1 (YAL013W), Rpd3L histone deacetylase complex subunit DEP1: chromatin immunoprecipitation-chip, cellular response to heat
- TPD3 (YAL016W), protein phosphatase 2A structural subunit TPD3: chromatin immunoprecipitation-chip, cellular response to heat
- PSK1 (YAL017W), serine/threonine protein kinase PSK1: chromatin immunoprecipitation-chip, cellular response to heat
- PRP45 (YAL032C), mRNA splicing protein PRP45: chromatin immunoprecipitation-chip, cellular response to heat
- CDC24 (YAL041W), Rho family guanine nucleotide exchange factor CDC24: chromatin immunoprecipitation-chip, cellular response to heat
- BOL1 (YAL044W-A), Bol1p: chromatin immunoprecipitation-chip, cellular response to heat
- SPC72 (YAL047C), gamma-tubulin complex subunit SPC72: chromatin immunoprecipitation-chip, cellular response to heat
- OAF1 (YAL051W), oleate-activated transcription factor OAF1: chromatin immunoprecipitation-chip, cellular response to heat
- DFP1 (YAR023C), DUP240 family protein: chromatin immunoprecipitation-chip, cellular response to heat
- MST28 (YAR033W), DUP240 family protein MST28: chromatin immunoprecipitation-chip, cellular response to heat
- HTB2 (YBL002W), histone H2B: chromatin immunoprecipitation-chip, cellular response to heat
- PET9 (YBL030C), ADP/ATP carrier protein PET9: chromatin immunoprecipitation-chip, cellular response to heat
- MIN6 (YBL039W-B), Min6p: chromatin immunoprecipitation-chip, cellular response to heat
- ERD2 (YBL040C), Erd2p: chromatin immunoprecipitation-chip, cellular response to heat
- ECM13 (YBL043W), Ecm13p: chromatin immunoprecipitation-chip, cellular response to heat
- TOD6 (YBL054W), Tod6p: chromatin immunoprecipitation-chip, cellular response to heat
- CMC2 (YBL059C-A), Cmc2p: chromatin immunoprecipitation-chip, cellular response to heat
- SEF1 (YBL066C), Sef1p: chromatin immunoprecipitation-chip, cellular response to heat
- AVT5 (YBL089W), amino acid transporter: chromatin immunoprecipitation-chip, cellular response to heat
- MRP21 (YBL090W), mitochondrial 37S ribosomal protein bS21m MRP21: chromatin immunoprecipitation-chip, cellular response to heat
- MAP2 (YBL091C), methionine aminopeptidase: chromatin immunoprecipitation-chip, cellular response to heat
- RTG3 (YBL103C), Rtg3p: chromatin immunoprecipitation-chip, cellular response to heat
- SEA4 (YBL104C), Sea4p: chromatin immunoprecipitation-chip, cellular response to heat
- SCO2 (YBR024W), putative thioredoxin peroxidase SCO2: chromatin immunoprecipitation-chip, cellular response to heat
- PDX3 (YBR035C), pyridoxamine-phosphate oxidase PDX3: chromatin immunoprecipitation-chip, cellular response to heat
- YBR053C, regucalcin: chromatin immunoprecipitation-chip, cellular response to heat
- YRO2 (YBR054W), Yro2p: chromatin immunoprecipitation-chip, cellular response to heat
- CNM1 (YBR063C), Cnm1p: chromatin immunoprecipitation-chip, cellular response to heat
- YBR072C-A, uncharacterized protein: chromatin immunoprecipitation-chip, cellular response to heat
- RDH54 (YBR073W), DNA-dependent ATPase RDH54: chromatin immunoprecipitation-chip, cellular response to heat
- RPG1 (YBR079C), translation initiation factor eIF3 core subunit a: chromatin immunoprecipitation-chip, cellular response to heat
- RFC5 (YBR087W), replication factor C subunit 5: chromatin immunoprecipitation-chip, cellular response to heat
- YBR090C, uncharacterized protein: chromatin immunoprecipitation-chip, cellular response to heat
- PHO3 (YBR092C), acid phosphatase PHO3: chromatin immunoprecipitation-chip, cellular response to heat
- FES1 (YBR101C), Hsp70 nucleotide exchange factor FES1: chromatin immunoprecipitation-chip, cellular response to heat
- IML3 (YBR107C), Iml3p: chromatin immunoprecipitation-chip, cellular response to heat
- YSA1 (YBR111C), ADP-ribose diphosphatase: chromatin immunoprecipitation-chip, cellular response to heat
- SUS1 (YBR111W-A), Sus1p: chromatin immunoprecipitation-chip, cellular response to heat
- MUD1 (YBR119W), Mud1p: chromatin immunoprecipitation-chip, cellular response to heat
- CBP6 (YBR120C), Cbp6p: chromatin immunoprecipitation-chip, cellular response to heat
- PTC4 (YBR125C), type 2C protein phosphatase PTC4: chromatin immunoprecipitation-chip, cellular response to heat
- YBR138C, uncharacterized protein: chromatin immunoprecipitation-chip, cellular response to heat
- ATG42 (YBR139W), carboxypeptidase C: chromatin immunoprecipitation-chip, cellular response to heat
- MAK5 (YBR142W), ATP-dependent RNA helicase: chromatin immunoprecipitation-chip, cellular response to heat
- RTC2 (YBR147W), cationic amino acid transporter: chromatin immunoprecipitation-chip, cellular response to heat
- YSW1 (YBR148W), Ysw1p: chromatin immunoprecipitation-chip, cellular response to heat
- SLI15 (YBR156C), Sli15p: chromatin immunoprecipitation-chip, cellular response to heat
- IFA38 (YBR159W), ketoreductase: chromatin immunoprecipitation-chip, cellular response to heat
- POP7 (YBR167C), ribonuclease P/MRP protein subunit POP7: chromatin immunoprecipitation-chip, cellular response to heat
- DTR1 (YBR180W), Dtr1p: chromatin immunoprecipitation-chip, cellular response to heat
- YBR196C-B, uncharacterized protein: chromatin immunoprecipitation-chip, cellular response to heat
- BEM1 (YBR200W), phosphatidylinositol-3-phosphate-binding protein BEM1: chromatin immunoprecipitation-chip, cellular response to heat
- DER1 (YBR201W), derlin: chromatin immunoprecipitation-chip, cellular response to heat
- ERV15 (YBR210W), Erv15p: chromatin immunoprecipitation-chip, cellular response to heat
- YBP1 (YBR216C), Ybp1p: chromatin immunoprecipitation-chip, cellular response to heat
- ATG12 (YBR217W), Atg12p: chromatin immunoprecipitation-chip, cellular response to heat
- PCS60 (YBR222C), Pcs60p: chromatin immunoprecipitation-chip, cellular response to heat
- THI2 (YBR240C), Thi2p: chromatin immunoprecipitation-chip, cellular response to heat
- ARO4 (YBR249C), 3-deoxy-7-phosphoheptulonate synthase ARO4: chromatin immunoprecipitation-chip, cellular response to heat
- MRPS5 (YBR251W), mitochondrial 37S ribosomal protein uS5m MRPS5: chromatin immunoprecipitation-chip, cellular response to heat
- DUT1 (YBR252W), bifunctional dITP/dUTP diphosphatase: chromatin immunoprecipitation-chip, cellular response to heat
- TRS20 (YBR254C), TRAPP subunit TRS20: chromatin immunoprecipitation-chip, cellular response to heat
- SHM1 (YBR263W), glycine hydroxymethyltransferase SHM1: chromatin immunoprecipitation-chip, cellular response to heat
- MRPL37 (YBR268W), mitochondrial 54S ribosomal protein mL54 MRPL37: chromatin immunoprecipitation-chip, cellular response to heat
- BIT2 (YBR270C), Bit2p: chromatin immunoprecipitation-chip, cellular response to heat
- EFM2 (YBR271W), S-adenosylmethionine-dependent methyltransferase: chromatin immunoprecipitation-chip, cellular response to heat
- PAU24 (YBR301W), seripauperin PAU24: chromatin immunoprecipitation-chip, cellular response to heat
- YCL012C, uncharacterized protein: chromatin immunoprecipitation-chip, cellular response to heat
- NFS1 (YCL017C), cysteine desulfurase: chromatin immunoprecipitation-chip, cellular response to heat
- FUS1 (YCL027W), Fus1p: chromatin immunoprecipitation-chip, cellular response to heat
- RNQ1 (YCL028W), prion domain-containing protein RNQ1: chromatin immunoprecipitation-chip, cellular response to heat
- GFD2 (YCL036W), Gfd2p: chromatin immunoprecipitation-chip, cellular response to heat
- KRR1 (YCL059C), ribosome biosynthesis protein KRR1: chromatin immunoprecipitation-chip, cellular response to heat
- HMLALPHA1 (YCL066W), transcriptional co-activator mating type protein alpha: chromatin immunoprecipitation-chip, cellular response to heat
- VBA3 (YCL069W), basic amino acid transporter: chromatin immunoprecipitation-chip, cellular response to heat
- CIT2 (YCR005C), citrate (Si)-synthase CIT2: chromatin immunoprecipitation-chip, cellular response to heat
- PGK1 (YCR012W), phosphoglycerate kinase: chromatin immunoprecipitation-chip, cellular response to heat
- CTO1 (YCR015C), Cto1p: chromatin immunoprecipitation-chip, cellular response to heat
- PET18 (YCR020C), Pet18p: chromatin immunoprecipitation-chip, cellular response to heat
- PMP1 (YCR024C-A), proteolipid ATPase: chromatin immunoprecipitation-chip, cellular response to heat
- NPP1 (YCR026C), nucleotide diphosphatase/phosphodiesterase NPP1: chromatin immunoprecipitation-chip, cellular response to heat
- RHB1 (YCR027C), putative GTPase RHB1: chromatin immunoprecipitation-chip, cellular response to heat
- RPS14A (YCR031C), 40S ribosomal protein uS11 RPS14A: chromatin immunoprecipitation-chip, cellular response to heat
- RRP43 (YCR035C), exosome non-catalytic core subunit RRP43: chromatin immunoprecipitation-chip, cellular response to heat
- MATALPHA1 (YCR040W), transcriptional co-activator mating type protein alpha: chromatin immunoprecipitation-chip, cellular response to heat
- RAD18 (YCR066W), E3 ubiquitin-protein ligase RAD18: chromatin immunoprecipitation-chip, cellular response to heat
- RSA4 (YCR072C), Rsa4p: chromatin immunoprecipitation-chip, cellular response to heat
- SSK22 (YCR073C), mitogen-activated protein kinase kinase kinase SSK22: chromatin immunoprecipitation-chip, cellular response to heat
- FUB1 (YCR076C), Fub1p: chromatin immunoprecipitation-chip, cellular response to heat
- PAT1 (YCR077C), deadenylation-dependent mRNA-decapping factor PAT1: chromatin immunoprecipitation-chip, cellular response to heat
- PTC6 (YCR079W), type 2C protein phosphatase PTC6: chromatin immunoprecipitation-chip, cellular response to heat
- TRX3 (YCR083W), Trx3p: chromatin immunoprecipitation-chip, cellular response to heat
- YCR087C-A, uncharacterized protein: chromatin immunoprecipitation-chip, cellular response to heat
- OCA4 (YCR095C), Oca4p: chromatin immunoprecipitation-chip, cellular response to heat
- YCR095W-A, uncharacterized protein: chromatin immunoprecipitation-chip, cellular response to heat
- GIT1 (YCR098C), Git1p: chromatin immunoprecipitation-chip, cellular response to heat
- RDS1 (YCR106W), Rds1p: chromatin immunoprecipitation-chip, cellular response to heat
- ATP16 (YDL004W), F1F0 ATP synthase subunit delta: chromatin immunoprecipitation-chip, cellular response to heat
- PTC1 (YDL006W), type 2C protein phosphatase PTC1: chromatin immunoprecipitation-chip, cellular response to heat
- SLX5 (YDL013W), SUMO-targeted ubiquitin ligase complex subunit SLX5: chromatin immunoprecipitation-chip, cellular response to heat
- CDC7 (YDL017W), serine/threonine protein kinase CDC7: chromatin immunoprecipitation-chip, cellular response to heat
- PRM7 (YDL039C), pheromone-regulated protein PRM7: chromatin immunoprecipitation-chip, cellular response to heat
- NAT1 (YDL040C), peptide alpha-N-acetyltransferase complex A subunit NAT1: chromatin immunoprecipitation-chip, cellular response to heat
- SIT4 (YDL047W), type 2A-related serine/threonine-protein phosphatase SIT4: chromatin immunoprecipitation-chip, cellular response to heat
- KNH1 (YDL049C), Knh1p: chromatin immunoprecipitation-chip, cellular response to heat
- SYO1 (YDL063C), Syo1p: chromatin immunoprecipitation-chip, cellular response to heat
- PEX19 (YDL065C), Pex19p: chromatin immunoprecipitation-chip, cellular response to heat
- BDF2 (YDL070W), Bdf2p: chromatin immunoprecipitation-chip, cellular response to heat
- VAM6 (YDL077C), Vam6p: chromatin immunoprecipitation-chip, cellular response to heat
- BUG1 (YDL099W), Bug1p: chromatin immunoprecipitation-chip, cellular response to heat
- QRI7 (YDL104C), putative N(6)-L-threonylcarbamoyladenine synthase: chromatin immunoprecipitation-chip, cellular response to heat
- KIN28 (YDL108W), TFIIH complex serine/threonine-protein kinase subunit KIN28: chromatin immunoprecipitation-chip, cellular response to heat
- TMA17 (YDL110C), Tma17p: chromatin immunoprecipitation-chip, cellular response to heat
- UBP1 (YDL122W), ubiquitin-specific protease UBP1: chromatin immunoprecipitation-chip, cellular response to heat
- CDC48 (YDL126C), AAA family ATPase CDC48: chromatin immunoprecipitation-chip, cellular response to heat
- RPP1B (YDL130W), ribosomal protein P1 RPP1B: chromatin immunoprecipitation-chip, cellular response to heat
- PPH21 (YDL134C), phosphoprotein phosphatase 2A catalytic subunit PPH21: chromatin immunoprecipitation-chip, cellular response to heat
- BPL1 (YDL141W), biotin--: chromatin immunoprecipitation-chip, cellular response to heat
- CRD1 (YDL142C), cardiolipin synthase: chromatin immunoprecipitation-chip, cellular response to heat
- NOP14 (YDL148C), snoRNA-binding rRNA-processing protein NOP14: chromatin immunoprecipitation-chip, cellular response to heat
- SAS10 (YDL153C), rRNA-processing protein SAS10: chromatin immunoprecipitation-chip, cellular response to heat
- MSH5 (YDL154W), MutS family protein MSH5: chromatin immunoprecipitation-chip, cellular response to heat
- YDL159W-A, uncharacterized protein: chromatin immunoprecipitation-chip, cellular response to heat
- DHH1 (YDL160C), DExD/H-box ATP-dependent RNA helicase DHH1: chromatin immunoprecipitation-chip, cellular response to heat
- IPF1 (YDL176W), Gid12p: chromatin immunoprecipitation-chip, cellular response to heat
- PCL9 (YDL179W), Pcl9p: chromatin immunoprecipitation-chip, cellular response to heat
- VMA1 (YDL185W), H(+)-transporting V1 sector ATPase subunit A: chromatin immunoprecipitation-chip, cellular response to heat
- MRPL11 (YDL202W), mitochondrial 54S ribosomal protein uL10m MRPL11: chromatin immunoprecipitation-chip, cellular response to heat
- ACK1 (YDL203C), Ack1p: chromatin immunoprecipitation-chip, cellular response to heat
- SHR3 (YDL212W), Shr3p: chromatin immunoprecipitation-chip, cellular response to heat
- NOP6 (YDL213C), Nop6p: chromatin immunoprecipitation-chip, cellular response to heat
- PRR2 (YDL214C), serine/threonine protein kinase PRR2: chromatin immunoprecipitation-chip, cellular response to heat
- HBT1 (YDL223C), Hbt1p: chromatin immunoprecipitation-chip, cellular response to heat
- MFG1 (YDL233W), Mfg1p: chromatin immunoprecipitation-chip, cellular response to heat
- AIM6 (YDL237W), Aim6p: chromatin immunoprecipitation-chip, cellular response to heat
- YDL241W, uncharacterized protein: chromatin immunoprecipitation-chip, cellular response to heat
- HXT15 (YDL245C), hexose transporter HXT15: chromatin immunoprecipitation-chip, cellular response to heat
- NTH1 (YDR001C), alpha,alpha-trehalase NTH1: chromatin immunoprecipitation-chip, cellular response to heat
- YRB1 (YDR002W), Ran GTPase-binding protein YRB1: chromatin immunoprecipitation-chip, cellular response to heat
- PSF1 (YDR013W), DNA replication protein PSF1: chromatin immunoprecipitation-chip, cellular response to heat
- ATG31 (YDR022C), Atg31p: chromatin immunoprecipitation-chip, cellular response to heat
- RAD28 (YDR030C), Rad28p: chromatin immunoprecipitation-chip, cellular response to heat
- PST2 (YDR032C), flavodoxin-like fold family protein: chromatin immunoprecipitation-chip, cellular response to heat
- YDR034C-D, gag-pol fusion protein: chromatin immunoprecipitation-chip, cellular response to heat
- RPC11 (YDR045C), DNA-directed RNA polymerase III core subunit RPC11: chromatin immunoprecipitation-chip, cellular response to heat
- HEM12 (YDR047W), uroporphyrinogen decarboxylase HEM12: chromatin immunoprecipitation-chip, cellular response to heat
- TGL2 (YDR058C), triglyceride lipase: chromatin immunoprecipitation-chip, cellular response to heat
- AIM7 (YDR063W), Aim7p: chromatin immunoprecipitation-chip, cellular response to heat
- DOA4 (YDR069C), ubiquitin-specific protease DOA4: chromatin immunoprecipitation-chip, cellular response to heat
- SHU2 (YDR078C), Shu2p: chromatin immunoprecipitation-chip, cellular response to heat
- SSS1 (YDR086C), translocon subunit SSS1: chromatin immunoprecipitation-chip, cellular response to heat
- RLI1 (YDR091C), Fe-S cluster-binding ribosome biosynthesis protein: chromatin immunoprecipitation-chip, cellular response to heat
- GRX3 (YDR098C), monothiol glutaredoxin GRX3: chromatin immunoprecipitation-chip, cellular response to heat
- YDR098C-A, gag protein: chromatin immunoprecipitation-chip, cellular response to heat
- YDR098C-B, gag-pol fusion protein: chromatin immunoprecipitation-chip, cellular response to heat
- TMA64 (YDR117C), Tma64p: chromatin immunoprecipitation-chip, cellular response to heat
- KIN1 (YDR122W), serine/threonine protein kinase KIN1: chromatin immunoprecipitation-chip, cellular response to heat
- EKI1 (YDR147W), bifunctional choline kinase/ethanolamine kinase EKI1: chromatin immunoprecipitation-chip, cellular response to heat
- HOM2 (YDR158W), aspartate-semialdehyde dehydrogenase: chromatin immunoprecipitation-chip, cellular response to heat
- SDH4 (YDR178W), succinate dehydrogenase membrane anchor subunit SDH4: chromatin immunoprecipitation-chip, cellular response to heat
- COQ4 (YDR204W), ubiquinone biosynthesis protein COQ4: chromatin immunoprecipitation-chip, cellular response to heat
- YDR210C-D, gag-pol fusion protein: chromatin immunoprecipitation-chip, cellular response to heat
- GCD6 (YDR211W), translation initiation factor eIF2B catalytic subunit epsilon: chromatin immunoprecipitation-chip, cellular response to heat
- TCP1 (YDR212W), chaperonin-containing T-complex alpha subunit TCP1: chromatin immunoprecipitation-chip, cellular response to heat
- RAD9 (YDR217C), chromatin-binding protein RAD9: chromatin immunoprecipitation-chip, cellular response to heat
- HTB1 (YDR224C), histone H2B: chromatin immunoprecipitation-chip, cellular response to heat
- YDR246W-A, uncharacterized protein: chromatin immunoprecipitation-chip, cellular response to heat
- CHL4 (YDR254W), Chl4p: chromatin immunoprecipitation-chip, cellular response to heat
- EXG2 (YDR261C), glucan exo-1,3-beta-glucosidase: chromatin immunoprecipitation-chip, cellular response to heat
- YDR261W-B, gag-pol fusion protein: chromatin immunoprecipitation-chip, cellular response to heat
- YDR262W, uncharacterized protein: chromatin immunoprecipitation-chip, cellular response to heat
- PMP3 (YDR276C), Pmp3p: chromatin immunoprecipitation-chip, cellular response to heat
- RNH202 (YDR279W), Rnh202p: chromatin immunoprecipitation-chip, cellular response to heat
- SRP101 (YDR292C), signal recognition particle receptor subunit alpha: chromatin immunoprecipitation-chip, cellular response to heat
- HIM1 (YDR317W), Him1p: chromatin immunoprecipitation-chip, cellular response to heat
- DAD4 (YDR320C-A), Dad4p: chromatin immunoprecipitation-chip, cellular response to heat
- PAL1 (YDR348C), Pal1p: chromatin immunoprecipitation-chip, cellular response to heat
- YPS7 (YDR349C), putative aspartic endopeptidase: chromatin immunoprecipitation-chip, cellular response to heat
- SEM1 (YDR363W-A), proteasome regulatory particle lid subunit SEM1: chromatin immunoprecipitation-chip, cellular response to heat
- CDC40 (YDR364C), Cdc40p: chromatin immunoprecipitation-chip, cellular response to heat
- DXO1 (YDR370C), Dxo1p: chromatin immunoprecipitation-chip, cellular response to heat
- PHO92 (YDR374C), mRNA-binding phosphate metabolism regulator: chromatin immunoprecipitation-chip, cellular response to heat
- SDH6 (YDR379C-A), Sdh6p: chromatin immunoprecipitation-chip, cellular response to heat
- HPT1 (YDR399W), hypoxanthine phosphoribosyltransferase: chromatin immunoprecipitation-chip, cellular response to heat
- DIT1 (YDR403W), Dit1p: chromatin immunoprecipitation-chip, cellular response to heat
- STE14 (YDR410C), protein-S-isoprenylcysteine carboxyl O-methyltransferase: chromatin immunoprecipitation-chip, cellular response to heat
- SIP1 (YDR422C), Sip1p: chromatin immunoprecipitation-chip, cellular response to heat
- TIF35 (YDR429C), translation initiation factor eIF3 core subunit g: chromatin immunoprecipitation-chip, cellular response to heat
- ECM11 (YDR446W), Ecm11p: chromatin immunoprecipitation-chip, cellular response to heat
- ADA2 (YDR448W), chromatin-binding transcription regulator ADA2: chromatin immunoprecipitation-chip, cellular response to heat
- PRP3 (YDR473C), U4/U6-U5 snRNP complex subunit PRP3: chromatin immunoprecipitation-chip, cellular response to heat
- YDR476C, uncharacterized protein: chromatin immunoprecipitation-chip, cellular response to heat
- PHO8 (YDR481C), alkaline phosphatase PHO8: chromatin immunoprecipitation-chip, cellular response to heat
- IZH1 (YDR492W), PAQR-type receptor: chromatin immunoprecipitation-chip, cellular response to heat
- LCD1 (YDR499W), Lcd1p: chromatin immunoprecipitation-chip, cellular response to heat
- PSP1 (YDR505C), Psp1p: chromatin immunoprecipitation-chip, cellular response to heat
- GMC1 (YDR506C), putative oxidoreductase: chromatin immunoprecipitation-chip, cellular response to heat
- CYC7 (YEL039C), cytochrome c isoform 2: chromatin immunoprecipitation-chip, cellular response to heat
- YEF1 (YEL041W), NADH/NAD(+) kinase: chromatin immunoprecipitation-chip, cellular response to heat
- IES6 (YEL044W), Ies6p: chromatin immunoprecipitation-chip, cellular response to heat
- AFG1 (YEL052W), Afg1p: chromatin immunoprecipitation-chip, cellular response to heat
- RPL12A (YEL054C), 60S ribosomal protein uL11 RPL12A: chromatin immunoprecipitation-chip, cellular response to heat
- DLD3 (YEL071W), D-lactate dehydrogenase: chromatin immunoprecipitation-chip, cellular response to heat
- YEL073C, uncharacterized protein: chromatin immunoprecipitation-chip, cellular response to heat
- NOP16 (YER002W), Nop16p: chromatin immunoprecipitation-chip, cellular response to heat
- BUD25 (YER014C-A), Bud25p: chromatin immunoprecipitation-chip, cellular response to heat
- SPC25 (YER018C), kinetochore-associated Ndc80 complex subunit SPC25: chromatin immunoprecipitation-chip, cellular response to heat
- PRO3 (YER023W), pyrroline-5-carboxylate reductase: chromatin immunoprecipitation-chip, cellular response to heat
- GAL83 (YER027C), Gal83p: chromatin immunoprecipitation-chip, cellular response to heat
- HVG1 (YER039C), putative GDP-mannose transporter: chromatin immunoprecipitation-chip, cellular response to heat
- GLN3 (YER040W), nitrogen-responsive transcriptional regulator GLN3: chromatin immunoprecipitation-chip, cellular response to heat
- YEN1 (YER041W), crossover junction endodeoxyribonuclease: chromatin immunoprecipitation-chip, cellular response to heat
- ISD11 (YER048W-A), Isd11p: chromatin immunoprecipitation-chip, cellular response to heat
- TPA1 (YER049W), oxidative DNA demethylase: chromatin immunoprecipitation-chip, cellular response to heat
- FCY2 (YER056C), purine-cytosine permease: chromatin immunoprecipitation-chip, cellular response to heat
- PCL6 (YER059W), Pcl6p: chromatin immunoprecipitation-chip, cellular response to heat
- RNR1 (YER070W), ribonucleotide-diphosphate reductase subunit RNR1: chromatin immunoprecipitation-chip, cellular response to heat
- TDA2 (YER071C), Tda2p: chromatin immunoprecipitation-chip, cellular response to heat
- MET6 (YER091C), 5-methyltetrahydropteroyltriglutamate-homocysteine S-methyltransferase: chromatin immunoprecipitation-chip, cellular response to heat
- UBP9 (YER098W), putative ubiquitin-specific protease UBP9: chromatin immunoprecipitation-chip, cellular response to heat
- LSM4 (YER112W), U6 snRNA complex subunit LSM4: chromatin immunoprecipitation-chip, cellular response to heat
- GLC7 (YER133W), type 1 serine/threonine-protein phosphatase catalytic subunit GLC7: chromatin immunoprecipitation-chip, cellular response to heat
- DDI1 (YER143W), Ddi1p: chromatin immunoprecipitation-chip, cellular response to heat
- BEM2 (YER155C), GTPase-activating protein BEM2: chromatin immunoprecipitation-chip, cellular response to heat
- YER159C-A, gag protein: chromatin immunoprecipitation-chip, cellular response to heat
- CHD1 (YER164W), chromatin-remodeling ATPase CHD1: chromatin immunoprecipitation-chip, cellular response to heat
- ISC10 (YER180C), Isc10p: chromatin immunoprecipitation-chip, cellular response to heat
- SLO1 (YER180C-A), Slo1p: chromatin immunoprecipitation-chip, cellular response to heat
- PUG1 (YER185W), Pug1p: chromatin immunoprecipitation-chip, cellular response to heat
- YER187W, uncharacterized protein: chromatin immunoprecipitation-chip, cellular response to heat
- DEG1 (YFL001W), pseudouridine synthase DEG1: chromatin immunoprecipitation-chip, cellular response to heat
- SPB4 (YFL002C), ATP-dependent RNA helicase SPB4: chromatin immunoprecipitation-chip, cellular response to heat
- VTC2 (YFL004W), vacuolar transporter chaperone: chromatin immunoprecipitation-chip, cellular response to heat
- SEC4 (YFL005W), Rab family GTPase SEC4: chromatin immunoprecipitation-chip, cellular response to heat
- RIM15 (YFL033C), protein kinase RIM15: chromatin immunoprecipitation-chip, cellular response to heat
- MIL1 (YFL034W), Mil1p: chromatin immunoprecipitation-chip, cellular response to heat
- RPO41 (YFL036W), DNA-directed RNA polymerase: chromatin immunoprecipitation-chip, cellular response to heat
- ACT1 (YFL039C), actin: chromatin immunoprecipitation-chip, cellular response to heat
- SWP82 (YFL049W), Swp82p: chromatin immunoprecipitation-chip, cellular response to heat
- DAK2 (YFL053W), dihydroxyacetone kinase: chromatin immunoprecipitation-chip, cellular response to heat
- AAD16 (YFL057C), pseudo: chromatin immunoprecipitation-chip, cellular response to heat
- THI5 (YFL058W), 4-amino-5-hydroxymethyl-2-methylpyrimidine phosphate synthase: chromatin immunoprecipitation-chip, cellular response to heat
- FAR7 (YFR008W), Far7p: chromatin immunoprecipitation-chip, cellular response to heat
- GCN20 (YFR009W), putative AAA family ATPase GCN20: chromatin immunoprecipitation-chip, cellular response to heat
- MIC19 (YFR011C), Mic19p: chromatin immunoprecipitation-chip, cellular response to heat
- DCV1 (YFR012W), Dcv1p: chromatin immunoprecipitation-chip, cellular response to heat
- IOC3 (YFR013W), Ioc3p: chromatin immunoprecipitation-chip, cellular response to heat
- IGD1 (YFR017C), Igd1p: chromatin immunoprecipitation-chip, cellular response to heat
- HIS2 (YFR025C), histidinol-phosphatase: chromatin immunoprecipitation-chip, cellular response to heat
- MIN10 (YFR032C-B), Min10p: chromatin immunoprecipitation-chip, cellular response to heat
- YFR035C, uncharacterized protein: chromatin immunoprecipitation-chip, cellular response to heat
- CDC26 (YFR036W), anaphase promoting complex subunit CDC26: chromatin immunoprecipitation-chip, cellular response to heat
- BNA6 (YFR047C), nicotinate-nucleotide diphosphorylase (carboxylating): chromatin immunoprecipitation-chip, cellular response to heat
- RMD8 (YFR048W), Rmd8p: chromatin immunoprecipitation-chip, cellular response to heat
- YMR31 (YFR049W), alpha-ketoglutarate dehydrogenase subunit KGD4: chromatin immunoprecipitation-chip, cellular response to heat
- YFR057W, uncharacterized protein: chromatin immunoprecipitation-chip, cellular response to heat
- CDH1 (YGL003C), Cdh1p: chromatin immunoprecipitation-chip, cellular response to heat
- PDR1 (YGL013C), drug-responsive transcription factor PDR1: chromatin immunoprecipitation-chip, cellular response to heat
- ALK1 (YGL021W), protein kinase ALK1: chromatin immunoprecipitation-chip, cellular response to heat
- PGD1 (YGL025C), Pgd1p: chromatin immunoprecipitation-chip, cellular response to heat
- AGA2 (YGL032C), Aga2p: chromatin immunoprecipitation-chip, cellular response to heat
- VIR1 (YGL036W), Vir1p: chromatin immunoprecipitation-chip, cellular response to heat
- PNC1 (YGL037C), nicotinamidase: chromatin immunoprecipitation-chip, cellular response to heat
- YGL039W, carbonyl reductase (NADPH-dependent): chromatin immunoprecipitation-chip, cellular response to heat
- YGL041C-B, uncharacterized protein: chromatin immunoprecipitation-chip, cellular response to heat
- PRM8 (YGL053W), pheromone-regulated DUP240 family protein PRM8: chromatin immunoprecipitation-chip, cellular response to heat
- OLE1 (YGL055W), stearoyl-CoA 9-desaturase: chromatin immunoprecipitation-chip, cellular response to heat
- DUO1 (YGL061C), Duo1p: chromatin immunoprecipitation-chip, cellular response to heat
- ALG2 (YGL065C), GDP-Man:Man(1)GlcNAc(2)-PP-dolichol alpha-1,3-mannosyltransferase: chromatin immunoprecipitation-chip, cellular response to heat
- HSF1 (YGL073W), stress-responsive transcription factor HSF1: chromatin immunoprecipitation-chip, cellular response to heat
- MPS2 (YGL075C), Mps2p: chromatin immunoprecipitation-chip, cellular response to heat
- LIF1 (YGL090W), Lif1p: chromatin immunoprecipitation-chip, cellular response to heat
- CUE3 (YGL110C), Cue3p: chromatin immunoprecipitation-chip, cellular response to heat
- MET13 (YGL125W), methylenetetrahydrofolate reductase (NAD(P)H) MET13: chromatin immunoprecipitation-chip, cellular response to heat
- RSM23 (YGL129C), mitochondrial 37S ribosomal protein mS29 RSM23: chromatin immunoprecipitation-chip, cellular response to heat
- SNT2 (YGL131C), DNA-binding E3 ubiquitin-protein ligase SNT2: chromatin immunoprecipitation-chip, cellular response to heat
- MRM2 (YGL136C), 21S rRNA (uridine2791-2'-O) methyltransferase: chromatin immunoprecipitation-chip, cellular response to heat
- GPI10 (YGL142C), putative glycosylphosphatidylinositol-alpha 1,2 mannosyltransferase: chromatin immunoprecipitation-chip, cellular response to heat
- YIP5 (YGL161C), Yip5p: chromatin immunoprecipitation-chip, cellular response to heat
- SPO74 (YGL170C), Spo74p: chromatin immunoprecipitation-chip, cellular response to heat
- ROK1 (YGL171W), RNA-dependent ATPase ROK1: chromatin immunoprecipitation-chip, cellular response to heat
- NUP49 (YGL172W), FG-nucleoporin NUP49: chromatin immunoprecipitation-chip, cellular response to heat
